LIN9-BMYB complex
Homo sapiens, CORUM

Functions: mitotic cell cycle; regulation of cell cycle
Purification: coimmunoprecipitation
Reference: PMID 17098733

Subunits (2):
- LIN9 (lin-9 DREAM MuvB core complex component): Protein lin-9 homolog
- MYBL2 (MYB proto-oncogene like 2): Myb-related protein B
